RAD50: pathway-derived functional interactions
Reactome functional interaction network. Organism: Homo sapiens.

RAD50 acts on [activation, same complex, shared input] DCLRE1C, H2AX.
RAD50 acts on [activation] FANCD2, SMC1A, SMC3, TRIM28, XRCC4.
RAD50 acts on [catalysis, shared input] RPS27A, SUMO1, SUMO2, UBA52, UBB, UBC, UBE2I.
RAD50 acts on [catalysis] EYA1, EYA2, SPO11, TP53.
RAD50 acts on and is acted on by [activation, catalysis, same complex, shared input] CHEK2.
RAD50 acts on and is acted on by [catalysis] EYA3.
RAD50 is acted on by [activation, same complex, shared input] ATM, UBE2N.
RAD50 is acted on by [catalysis, same complex, shared input] BLM, RMI1, RMI2, TOP3A.
RAD50 is acted on by [catalysis] EME1, ERCC1, ERCC4, GEN1, MUS81, PPP5C, RNF4, RTEL1, SLX1A, SLX4, SPIDR.
RAD50 is acted on by [expression control] MYC.
RAD50 is functionally linked, without direction, to [same complex, same reaction, shared input] FIGNL1, FIRRM.
RAD50 is functionally linked, without direction, to [same complex, shared input] ABRAXAS1, APBB1, ATR, ATRIP, BABAM1, BABAM2, BARD1, BRCA1, BRCC3, BRIP1, CDK2, CHEK1, CLSPN, DNA2, EXO1, FEN1, H3-4, H4C1, HERC2, HUS1, KAT5, KDM4A, KDM4B, LIG3, MAPK8, MDC1, MRE11, NBN, NSD2, PALB2, PARP1, PAXIP1, PIAS4, POLQ, RAD1, RAD17, RAD51, RAD51AP1, RAD51B, RAD51C, RAD51D, RAD9A, RAD9B, RBBP8, RFC2, RFC3, RFC4, RFC5, RHNO1, RIF1, RNF168, RNF8, RPA1, RPA2, RPA3, SEM1, TERF2, TERF2IP, TIMELESS, TIPIN, TOPBP1, TP53BP1, UBE2V2, UIMC1, WRN, XRCC1, XRCC2, XRCC3.
RAD50 is functionally linked, without direction, to [shared input] CTBP1, XRCC5, XRCC6.
RAD50 is inhibited by (-) [inhibition, same complex, shared input] BRCA2, RAD52.